L-isoleucine biosynthesis in Mycobacterium tuberculosis (strain ATCC 25618 / H37Rv)

Class: Amino-acid biosynthesis

Sub-pathway: 2-oxobutanoate from L-threonine
Step 1 of 1: L-threonine dehydratase biosynthetic IlvA, gene ilvA (Rv1559), UniProt P9WG95, EC 4.3.1.19
  L-threonine = 2-oxobutanoate + NH4(+) [RHEA:22108]
  Cofactors: pyridoxal 5'-phosphate

Sub-pathway: L-isoleucine from 2-oxobutanoate
Step 1 of 4: Acetolactate synthase large subunit IlvB1, gene ilvB1 (Rv3003c), UniProt P9WG41, EC 2.2.1.6
  2 pyruvate + H(+) = (2S)-2-acetolactate + CO2 [RHEA:25249] PMID:20884690
  Cofactors: Mg(2+), thiamine diphosphate
  Regulation: Inhibited by valine, sulfometuron methyl (SM), sulfonylureas (SU) and imidazolinones (IM). Pyrazosulfuron ethyl (PSE), promisulfuron methyl (PSM), sulfometuron methyl (SMM), metsulfuron methyl (MSM), and chlorimuron ethyl (CE) inhibited more than 80% of the activity.
  Function: Catalyzes the conversion of 2 pyruvate molecules into acetolactate in the first common step of the biosynthetic pathway of the branched-amino acids such as leucine, isoleucine, and valine. Also involved in condensing pyruvate and 2-ketobutyrate to form 2-aceto-2-hydroxybutyrate.
Step 1 of 4: Putative acetolactate synthase large subunit IlvB2, gene ilvB2 (Rv3470c), UniProt O06335, EC 2.2.1.6
  2 pyruvate + H(+) = (2S)-2-acetolactate + CO2 [RHEA:25249]
  Cofactors: Mg(2+), thiamine diphosphate
Step 1 of 4: Acetolactate synthase large subunit IlvG, gene ilvG (Rv1820), UniProt P9WG39, EC 2.2.1.6
  2 pyruvate + H(+) = (2S)-2-acetolactate + CO2 [RHEA:25249] PMID:20884690
  Cofactors: Mg(2+), thiamine diphosphate
  Function: Catalyzes the conversion of 2 pyruvate molecules into acetolactate in the first common step of the biosynthetic pathway of the branched-amino acids such as leucine, isoleucine, and valine.
Step 1 of 4: Putative acetolactate synthase small subunit, gene ilvH (Rv3002c), UniProt P9WKJ3, EC 2.2.1.6
  2 pyruvate + H(+) = (2S)-2-acetolactate + CO2 [RHEA:25249]
  Function: Catalyzes the conversion of 2 pyruvate molecules into acetolactate in the first common step of the biosynthetic pathway of the branched-amino acids such as leucine, isoleucine, and valine.
Step 1 of 4: Putative acetolactate synthase large subunit IlvX, gene ilvX (Rv3509c), UniProt O53554, EC 2.2.1.6
  2 pyruvate + H(+) = (2S)-2-acetolactate + CO2 [RHEA:25249]
  Cofactors: Mg(2+), thiamine diphosphate
  Function: Catalyzes the conversion of 2 pyruvate molecules into acetolactate in the first common step of the biosynthetic pathway of the branched-amino acids such as leucine, isoleucine, and valine.
Step 2 of 4: Ketol-acid reductoisomerase (NADP(+)), gene ilvC (Rv3001c), UniProt P9WKJ7, EC 1.1.1.86
  (2R)-2,3-dihydroxy-3-methylbutanoate + NADP(+) = (2S)-2-acetolactate + NADPH + H(+) [RHEA:22068] PMID:26876563
  (2R,3R)-2,3-dihydroxy-3-methylpentanoate + NADP(+) = (S)-2-ethyl-2-hydroxy-3-oxobutanoate + NADPH + H(+) [RHEA:13493]
  Cofactors: Mg(2+)
  Regulation: Inhibited by N-hydroxy-N-isopropyloxamate (IpOHA).
  Evidence for the pathway: by sequence model
Step 3 of 4: Dihydroxy-acid dehydratase, gene ilvD (Rv0189c), UniProt P9WKJ5, EC 4.2.1.9
  (2R)-2,3-dihydroxy-3-methylbutanoate => 3-methyl-2-oxobutanoate + H2O [RHEA:24809] PMID:31315931
  (2R,3R)-2,3-dihydroxy-3-methylpentanoate => (S)-3-methyl-2-oxopentanoate + H2O [RHEA:27694]
  Cofactors: [2Fe-2S] cluster, Mg(2+)
  Regulation: Is competitively inhibited by aspterric acid in vitro, which is thus a potential new lead compound for the design of novel anti-TB drugs.
  Evidence for the pathway: curator inference (PMID:31315931)
Step 4 of 4: Branched-chain-amino-acid aminotransferase, gene ilvE (Rv2210c), UniProt P9WQ75, EC 2.6.1.42
  L-leucine + 2-oxoglutarate = 4-methyl-2-oxopentanoate + L-glutamate [RHEA:18321]
  L-isoleucine + 2-oxoglutarate = (S)-3-methyl-2-oxopentanoate + L-glutamate [RHEA:24801]
  L-valine + 2-oxoglutarate = 3-methyl-2-oxobutanoate + L-glutamate [RHEA:24813]
  Cofactors: pyridoxal 5'-phosphate
  Regulation: Inhibited by ammonium sulfate at millimolar concentrations and by O-benzylhydroxylamine (Obe).
  Function: Catalyzes the reversible transfers of an amino group from glutamate to the alpha-ketoacid of the respective amino acid in the final step in the biosynthesis of branchedchain amino acids. The amino acids can be ranked in the following order with respect to their efficiency as amino donor: Leu > Ile > Val.
